# peripheral-type benzodiazepine receptor-associated protein 1
KEGG ortholog K19922
Symbol: TSPOAP1, BZRAP1, RIMBP1

[Diseases]
* Primary dystonia (H00831)

[Functional classification]
* KEGG Orthology (KO) > Brite Hierarchies > Protein families: genetic information processing > Membrane trafficking
* Membrane trafficking > Exocytosis > Calcium ion-dependent exocytosis > Acrosomal exocytosis proteins

[Genes in model organisms]
* Homo sapiens (human): TSPOAP1
* Mus musculus (house mouse): Tspoap1
* Rattus norvegicus (rat): Tspoap1
* Danio rerio (zebrafish): tspoap1

[Cross-references]
* GO: 0030156

[References]
* Mittelstaedt T and Schoch S. Structure and evolution of RIM-BP genes: identification of a novel family member. Gene 403:70-9 (2007) doi:10.1016/j.gene.2007.08.004
